MNXR148517: (1R,6R)-6-hydroxy-2-succinylcyclohexa-2,4-diene-1-carboxylate hydrolyase (2-succinylbenzoate-forming)

Reaction: 2-succinylbenzoate (MNXM1212) + H2O (WATER) = (1R,6R)-6-hydroxy-2-succinyl-cyclohexa-2,4-diene-1-carboxylate (MNXM727528)
Mass and charge balanced.
EC numbers: 4.2.1; 4.2.1.113 (o-succinylbenzoate synthase)

The same reaction in each source database:
- KEGG R04031 ((1R,6R)-6-hydroxy-2-succinylcyclohexa-2,4-diene-1-carboxylate hydrolyase (2-succinylbenzoate-forming)): 2-Succinylbenzoate + H2O <=> (1R,6R)-6-Hydroxy-2-succinylcyclohexa-2,4-diene-1-carboxylate
- MetaCyc O-SUCCINYLBENZOATE-COA-SYN-RXN: (1R,6R)-6-hydroxy-2-succinylcyclohexa-2,4-diene-1-carboxylate => 2-succinylbenzoate + H2O
- Rhea 10196: (1R,6R)-6-hydroxy-2-succinyl-cyclohexa-2,4-diene-1-carboxylate = 2-succinylbenzoate + H2O
- SABIO-RK 3766: H2O + 2-Succinylbenzoate = 2-Succinyl-6-hydroxy-2,4-cyclohexadiene-1-carboxylate
- ModelSEED rxn02832 ((1R,6R)-6-hydroxy-2-succinylcyclohexa-2,4-diene-1-carboxylate hydrolyase (2-succinylbenzoate-forming); 2-succinylbenzoate synthase; MenC; O-succinylbenzoate-CoAsynthase; OSB synthase; OSBS; R04031; SUCBZS; o-succinylbenzoate synthase; o-succinylbenzoic acid synthase): H2O + Succinylbenzoate = SHCHC
- ModelSEED rxn20471 ((1R,6R)-6-hydroxy-2-succinylcyclohexa-2,4-diene-1-carboxylate hydrolyase (2-succinylbenzoate-forming); 2-succinylbenzoate synthase; MenC; O-SUCCINYLBENZOATE-COA-SYN-RXN.d; O-succinylbenzoate-CoAsynthase; OSB synthase; OSBS; SUCBZS; o-succinylbenzoate synthase; o-succinylbenzoic acid synthase): SHCHC = H2O + Succinylbenzoate
